Ammonium Sulfate
Homo sapiens, Comparative Toxicogenomics Database, MeSH D000645

Ammonium Sulfate results in increased activity of protein:
- PGR (PMID 9879984)

Effects on cell and tissue processes:
- Ammonium Sulfate affects positive regulation of DNA binding (PMID 9879984)
